# C1x-C8x:*-*:C1y+C8y-C8y+C8y; C1y-C8y:*-*:C1x+C1z+C5x-C8x+C8y+C8y; C1z-C8y:O1a-*:C1y+C5x+C5x-C8y+C8y+C8y; C5x-C8y:*-*:C1y+C2y+O5x-C8y+C8y+O1a; C5x-C8y:*-*:C1z+C2y+O5x-C8y+C8y+O1a; C5x-C8y:*-*:C1z+C8y+O5x-C8y+C8y+O1a
KEGG reaction class RC01388 (atom-type changes at the reaction centre, the different atoms and the matched atoms)

Substrate-product pairs:
4-Keto-anhydrotetracycline / 4-Hydroxy-6-methylpretetramide

Reactions:
4-Hydroxy-6-methylpretetramide + NADPH + Oxygen + H+ <=> 4-Keto-anhydrotetracycline + NADP+ + H2O (R05462)

Pathways:
Tetracycline biosynthesis (rn00253)
Biosynthesis of type II polyketide products (rn01057)
Metabolic pathways (rn01100)
Biosynthesis of secondary metabolites (rn01110)

Orthologs:
6-methylpretetramide 4-monooxygenase / 4-hydroxy-6-methylpretetramide 12a-monooxygenase [EC:1.14.13.232 1.14.13.233] (K14252)
